Relations of Homo sapiens PERP in Comparative Toxicogenomics Database, through Pathway Commons
Gene-to-gene relations here were derived automatically, often by joining two papers through a shared chemical. They need not mean that one gene acts on the other.

PERP has its expression controlled by NOG [PMID 27188386].
PERP has its state changed by AQP7 [PMID 11972053, 32406909]; AQP9 [PMID 11972053, 19341753, 32406909]; AS3MT [PMID 28537708, 32406909]; CTSL [PMID 23968587, 32406909]; GSTO1 [PMID 16930657, 32406909]; PNP [PMID 12928150, 19248796, 32406909]; SLCO1B1 [PMID 16479312, 32406909].
PERP is affected by 17beta-estradiol [PMID 22574217]; CGP 52608 [PMID 28238834]; Copper [PMID 30911355]; N(alpha)-methyl-L-tryptophan [PMID 31054353]; Resveratrol [PMID 15767336]; S-(1,2-dichlorovinyl)-L-cysteine [PMID 35811015]; Tungsten carbide [PMID 18078969]; aflatoxin B1 [PMID 21641981, 27153756, 33354967]; arsenite(3-) [PMID 32406909]; benzo[a]pyrene [PMID 19770486, 20064835, 21715664, 22316170]; bis(2-ethylhexyl) phthalate [PMID 31163220]; chelator [PMID 30911355]; chloropicrin [PMID 26352163]; chromium atom [PMID 21437242]; cisplatin [PMID 21382384, 24280081, 27392435]; cobalt atom [PMID 18078969]; copper(II) sulfate [PMID 19549813]; coumestrol [PMID 19167446]; cyclosporin A [PMID 27989131]; dorsomorphin [PMID 27188386]; doxorubicin [PMID 16243910, 21382384, 29803840]; enzalutamide [PMID 30940724]; ketoconazole [PMID 36621641]; lipopolysaccharide [PMID 35811015]; mercury dibromide [PMID 26272509, 27188386].
PERP is affected by methotrexate [PMID 21678067]; methylmercury chloride [PMID 23179753, 27188386]; nickel sulfate [PMID 22714537]; p-chloromercuribenzoic acid [PMID 26272509, 27188386]; paclitaxel [PMID 18058816]; paracetamol [PMID 25704631, 26690555]; phenylmercury acetate [PMID 26272509, 27188386]; potassium chromate [PMID 22714537]; quercetin [PMID 21632981]; temozolomide [PMID 31758290]; trichostatin A [PMID 24935251, 26272509, 27188386]; urethane [PMID 28818685]; valproic acid [PMID 23179753, 24383497, 24935251, 25979313, 26272509, 27188386 and 1 more].
PERP is in a complex with G3BP1; RORA.